malonyl-CoA biosynthesis via biotin-carboxyl carrier protein

Organism: Arabidopsis thaliana
Source: AraCyc PMN 17

Identifier: PWY0-1264
Pathway class: Generation of Precursor Metabolite and Energy
References: PMID 9414551, 1546135, 9874227, 2896195, 15749055

Summary:
Supporting evidence for this pathway in Arabidopsis thaliana col: This pathway is on the list of Common Viridiplantae Pathways (CVP) generated for the COMET project, which includes pathways that are thought to be present in all or most Viridiplantae species including algae. All UPP pathways are automatically imported into databases regardless of Pathologic predictions. Summary from MetaCyc: General Background Biotin-dependent carboxylases constitute a group of enzymes with many common features in structure and mechanism. These enzymes have been identified in prokaryotic and eukaryotic organisms. Some members of this family include EC 6.4.1.2, EC 6.4.1.3, EC 6.4.1.4, EC 6.4.1.5, EC 6.4.1.7, EC 2.1.3.1, EC 6.3.4.6, and EC 6.4.1.1. These enzymes are involved in various metabolic reactions such as lipogenesis, gluconeogenesis, and amino acid metabolism. Another group of bioin-dependent enzymes are the decarboxylases mediating sodium transport [PMID 2896195] (for an example, see biotin-dependent malonate decarboxylase from Malonomonas rubra). The different biotin-dependent enzymes have different architectures in different organisms. For example, eukaryotic acetyl-CoA carboxylases (EC 6.4.1.2) contain three functional modules in one large polypeptide (biotin carboxylase/biotin-carboxyl-carrier protein/carboxyltransferase), eukaryotic propionyl-CoA-carboxylases and bifunctional acetyl/propionyl-CoA carboxylases of Mycobacteria are composed of a coupled biotin carboxylase/biotin-carboxyl-carrier protein polypeptide and separate carboxyltransferase proteins, while all the subunits of Escherichia coli acetyl-CoA carboxylase exist as single proteins (acetyl-CoA carboxyltransferase, biotin carboxylase, and biotin carboxyl carrier protein) [PMID 8102604, 7909542, 8772169]. About This Pathway The enzyme acetyl-CoA carboxylase complex is one of the key enzymes in the biosynthesis of fatty acids (see superpathway of fatty acid biosynthesis initiation). In Escherichia coli the enzyme exists as a complex composed of two catalytic units and one carrier protein, encoded by four different genes. The catalytic units are biotin carboxylase (BC), a homodimer encoded by the EG10276 gene, and acetyl-CoA carboxylase complex (ACCT), an α2β2 tetramer, encoded by the EG11647 and EG10217 genes. The carrier protein is the biotin carboxyl carrier protein (BCCP), a homodimer encoded by the EG10275 gene. The BCCP monomer is biotinylated by the enzyme EC 6.3.4.15. Following dimerization of the biotinylated monomers, EC 6.3.4.14, catalyzes the carboxylation by hydrogen carbonate of the biotin molecules, forming a carboxybiotinylated BCCP. This form of the carrier protein in turn is the substrate for EC 6.4.1.2, which transfers the carboxy group to acetyl-CoA, resulting in the formation of malonyl-CoA and the regeneration of biotinylated BCCP dimer. Both biotinylation and carboxylation of the carrier protein require ATP, while the last step, transfer of the carboxy group to acetyl-CoA, does not [PMID 15749055]. It should be noted that eukaryotes have a large single polypeptide (EC 6.4.1.2) that includes the carrier protein, the biotin carboxylase, and the acetyl-CoA carboxytransferase activities, and thus calayzes the following transformation as a single reaction: ATP + acetyl-CoA + hydrogen carbonate => ADP + phosphate + malonyl-CoA + H+

Reaction steps:
1. a [biotin carboxyl-carrier protein]-L-lysine + biotin + ATP => pyrophosphate + AMP + a [biotin carboxyl-carrier protein]-N6-biotinyl-L-lysine + H+ (EC 6.3.4.15; BIOTINLIG-RXN)
   enzyme: biotin--[biotin carboxyl-carrier protein] ligase, encoded by AT2G25710, AT1G37150
2. 2 [biotin carboxyl-carrier protein]-N6-biotinyl-L-lysine => a [biotin carboxyl-carrier-protein dimer]-N6-biotinyl-L-lysine (RXN-7101; spontaneous)
3. a [biotin carboxyl-carrier-protein dimer]-N6-biotinyl-L-lysine + hydrogen carbonate + ATP => phosphate + a [carboxyl-carrier protein dimer]-N6-carboxybiotinyl-L-lysine + ADP + H+ (EC 6.3.4.14; BIOTIN-CARBOXYL-RXN)
   enzyme: biotin carboxylase, encoded by AT1G80040, AT1G36180, AT1G36160
   enzyme: biotin carboxylase, encoded by AT5G35360; evidence: PMID 9414551. Note: The protein has a pI of 7.23. Its function was confirmed by direct assey. The enzyme activity has an absolute requirement of Mg2+. The maximum activity was achieved with the molar ratio of Mg2+ to ATP being 1. However excessive Mg2+ concentration inhibits the enzyme activity. The Km values for biotin and bicarbonate are 2.3 and 84 mM, respectively. The pH optimum is between 8.3 and 8.9.
   follows step 4
4. acetyl-CoA + a [carboxyl-carrier protein dimer]-N6-carboxybiotinyl-L-lysine => malonyl-CoA + a [biotin carboxyl-carrier-protein dimer]-N6-biotinyl-L-lysine (EC 2.1.3.15; RXN0-5055)
   enzyme: ATP synthase subunit b, encoded by ATCG00130
   enzyme: acetyl-CoA carboxytransferase, encoded by AT3G15690, AT1G52670, AT5G15530

Genes (10): HCS1, HCS2, AT1G80040, ACC2, CAC2, ACC1, atpF, AT3G15690, AT1G52670, BCCP2
